Trp_leader regulon
Shewanella putrefaciens CN-32, RegPrecise 3

Biological process: Tryptophan biosynthesis
Regulator family: RF00513
Regulog: Trp_leader - Shewanellaceae
Regulator type: RNA regulatory element
Size: 6 genes in 1 operons
Method: comparative genomics reconstruction; positions are relative to the first gene's start codon

Regulated operons:
- trpE-trpG-trpD-trpC-trpB-trpA. Element: TCATTTGGTGGTGGC... at -204 (score 42.6). Genes: trpE (Sputcn32_2403): Anthranilate synthase, aminase component (EC 4.1.3.27) # TrpAa; trpG (Sputcn32_2404): Anthranilate synthase, amidotransferase component (EC 4.1.3.27) # TrpAb; trpD (Sputcn32_2405): Anthranilate phosphoribosyltransferase (EC 2.4.2.18); trpC (Sputcn32_2406): Indole-3-glycerol phosphate synthase (EC 4.1.1.48) / Phosphoribosylanthranilate isomerase (EC 5.3.1.24); trpB (Sputcn32_2407): Tryptophan synthase beta chain (EC 4.2.1.20); trpA (Sputcn32_2408): Tryptophan synthase alpha chain (EC 4.2.1.20).
